Protein: Grik2 (glutamate receptor, ionotropic, kainate 2 (beta 2))
Species: Mus musculus
Database: PhosphoSitePlus regulatory sites
Protein type: Channel, calcium; Channel, ligand-gated; Membrane protein, integral; Membrane protein, multi-pass
UniProt: P39087

Modified sites with a known effect (2):
- S846 phosphorylation: VGEFLYKsKKNAQLE | function: intracellular localization | process: endocytosis, altered | PMID 19920140
- S868 phosphorylation: MVEELRMsLKCQRRL | function: intracellular localization | PMID 19920140
